43kDa collectin (gene CL43, UniProt B7FEK7, BMDBP02040, locus 28q18)

Organism: Bos taurus
Type: enzyme
General function: Carbohydrate transport and metabolism

Associated metabolites
Sucrose; Calcium